SLC2A2 (Homo sapiens): relations recorded in Comparative Toxicogenomics Database
Gene-to-gene relations here were derived automatically, often by joining two papers through a shared chemical. They need not mean that one gene acts on the other.

SLC2A2 changes the state of PTK2 [PMID 16951922, 23396969].
SLC2A2 has its expression controlled by AHR [PMID 31520823]; ARNT [PMID 31520823]; INS; NR1I2 [PMID 26616219]; SIRT1 [PMID 21163946]; SRC.
SLC2A2 is affected by (+)-catechin [PMID 24262486]; 17beta-estradiol [PMID 20106945, 22946080, 32622090]; 2,3,7,8-tetrachlorodibenzodioxine [PMID 15056799, 16054898, 18465118, 18796159, 19770486, 20106945 and 9 more]; 5-iodotubercidin [PMID 26953159]; 6-chloro-2,3,4,9-tetrahydro-1H-carbazole-1-carboxamide [PMID 21163946]; Arsenic Trioxide [PMID 22214486]; CGP 52608 [PMID 28238834]; Glucose [PMID 1727734, 8457197, 12787936, 17786952, 24262486, 36156098]; Maltose [PMID 8457197]; N-acetyl-L-cysteine [PMID 22917016]; N-nitrosodiethylamine [PMID 21527772]; O-methyleugenol [PMID 32234424]; Resveratrol [PMID 21163946, 22917016]; Rosiglitazone [PMID 22917016]; aflatoxin B1 [PMID 19770486, 20106945, 22100608, 27153756]; arsenite(3-) [PMID 23974009, 31935557]; atorvastatin [PMID 26616219]; azathioprine [PMID 22623647]; benzo[a]pyrene [PMID 19770486, 20106945, 21632981, 22316170, 26238291, 27901495 and 1 more]; bezafibrate [PMID 12048068]; bisphenol A [PMID 30903817]; caffeic acid [PMID 33493636]; calcitriol [PMID 16002434, 27107558]; copper(II) sulfate [PMID 19549813]; cyclosporin A [PMID 19770486, 20106945, 23830897, 25562108, 27989131].
SLC2A2 is affected by cytochalasin B [PMID 8457197]; dicrotophos [PMID 28302478]; endosulfan [PMID 26159488, 29391264, 31520823]; folic acid [PMID 20465997]; fructose [PMID 8457197]; hexadecanoic acid [PMID 30547786]; hydrogen peroxide [PMID 21179406]; indirubin [PMID 15056799]; metformin [PMID 26835874, 36764371]; methotrexate [PMID 24449571]; methylglyoxal [PMID 22917016]; oleic acid [PMID 12048068, 30547786]; paracetamol [PMID 11264010, 18544908, 21420995, 29067470]; perfluorononanoic acid [PMID 32588087]; perfluorooctane-1-sulfonic acid [PMID 21723365, 32588087, 35457000]; phloretin [PMID 26616219]; quercetin [PMID 11834736, 21632981]; quercetin 3-O-beta-D-galactopyranoside [PMID 33493636]; rifampicin [PMID 26616219, 27199754, 34689256]; sodium arsenite [PMID 29301061, 29361514, 35314868, 37682722]; tributylstannane [PMID 35563431]; urethane [PMID 28818685]; valproic acid [PMID 29154799]; vanillic acid [PMID 36764371]; zearalenone [PMID 32119988].
SLC2A2 is in a complex with RORA.